A drug

Properties:
Component: Propitocaine hydrochloride, Epinephrine bitartrate

Efficacy:
Anesthetic (local, dental)

Name of this drug: Propitocaine hydrochloride and epinephrine bitartrate
KEGG drug D04818
Also called: Citanest (TN)

Products:
CITANEST FORTE DENTAL (Dentsply Pharmaceutical)

Comment:
Product: D04818<US>

Cross-references:
PubChem: 17398186
